Operon: hsdRMS
Species: Escherichia coli K-12 MG1655
Database: RegulonDB 14.5
Location: 4580068-4586761, reverse strand
Promoter sequences: the transcription start is the capital letter

Genes in order:
1. hsdR (b4350): type I restriction enzyme EcoKI endonuclease subunit
2. hsdM (b4349): type I restriction enzyme EcoKI methylase subunit
3. hsdS (b4348): type I restriction enzyme EcoKI specificity subunit

Transcription units:
- hsdR, hsdM, hsdS. Weak evidence.
- hsdM, hsdS. Unrated evidence, PMID 6255295.
